Increase, Ferroptosis
Key event 1994, AOP-Wiki

Level of organisation: Cellular
Downstream events: Inflammation, Liver

Part of:
- Suppression of Keap1 cysteine oxidation leading to liver inflammation (AOP 615, as key event)